A drug

## Properties
Formula: C23H28O6
Exact mass: 400.1886
Mol weight: 400.46

## Efficacy
Anti-inflammatory, Glucocorticoid receptor agonist

## Targets
NR3C1 (GR)

## Pathways of the targets
Neuroactive ligand-receptor interaction (hsa04080)

## Class
Anti-inflammatory
DG01955  Corticosteroid
DG02068  Glucocorticoid

The drug described above: Prednisone acetate
KEGG drug D08416
Also called: Prednisone 21-acetate

## Classification
Anatomical Therapeutic Chemical (ATC) classification > A ALIMENTARY TRACT AND METABOLISM > A07 ANTIDIARRHEALS, INTESTINAL ANTIINFLAMMATORY/ANTIINFECTIVE AGENTS > A07E INTESTINAL ANTIINFLAMMATORY AGENTS > A07EA Corticosteroids acting locally > A07EA03 Prednisone
Anatomical Therapeutic Chemical (ATC) classification > H SYSTEMIC HORMONAL PREPARATIONS, EXCL. SEX HORMONES AND INSULINS > H02 CORTICOSTEROIDS FOR SYSTEMIC USE > H02A CORTICOSTEROIDS FOR SYSTEMIC USE, PLAIN > H02AB Glucocorticoids > H02AB07 Prednisone
Drug groups > Anti-inflammatory > DG01955  Corticosteroid > DG02068  Glucocorticoid > DG00094  Prednisone
Target-based classification of drugs > Nuclear receptors > Estrogen like receptors > 3-Ketosteroid receptor > NR3C1 (GR)

## Comment
Same as: C14668
ATC code: A07EA03 H02AB07
Chemical structure group: DG00094
Product (DG00094): D00473<US>

## Cross-references
CAS: 125-10-0
PubChem: 96025102
ChEBI: 34655
LigandBox: D08416
NIKKAJI: J86.135I
